MAGEA11 (melanoma antigen family A, 11)
Signalling relations curated in SPIKE. Organism: Homo sapiens.

Interacts with: KIAA0408 (IP) [PMID 16189514]; NDUFAF1 (IP) [PMID 16189514]; MLF1 (IP) [PMID 16189514]; ARHGAP29 (IP) [PMID 16189514]; LNX1 (IP) [PMID 16189514, 16713569]; FAM156A (Y2H) [PMID 16189514]; SNX7 (IP) [PMID 16189514]; TCEA2 (IP) [PMID 16189514]; NDUFB9 (IP) [PMID 16189514]; BIRC2 (IP) [PMID 16189514]; MCRS1 (IP) [PMID 16189514]; SH2D4A (IP) [PMID 16189514]; ZNF655 (IP) [PMID 16189514]; C18orf54 (Y2H) [PMID 16189514, 17145710]; CEP76 (Y2H) [PMID 16189514, 17145710]; ZBTB16 (IP) [PMID 16189514]; MXD3 (IP) [PMID 16189514]; OTUB2 (IP) [PMID 16189514]; UBE2D4 (IP) [PMID 16189514]; PNKD (Y2H) [PMID 16189514, 17145710]; PNKP (IP) [PMID 16189514]; PHYH (IP) [PMID 16189514]; PRDX3 (IP) [PMID 16189514]; IL11 (IP) [PMID 16189514]; POLR1D (IP) [PMID 16189514]
Interacts with: TCF25 (Y2H) [PMID 16189514, 17145710]; VTA1 (IP) [PMID 16189514]; NDEL1 (IP) [PMID 16189514]; ACMSD (IP) [PMID 16189514]; TRIM51 (IP) [PMID 16189514]; WTAP (IP) [PMID 16189514]; TRMT1 (Y2H) [PMID 16189514]; CDKN2B (IP) [PMID 16189514]; SPMIP9 (Y2H) [PMID 16189514]; NOL4 (IP) [PMID 16189514]; ENOX2 (IP) [PMID 16189514]; TRIM27 (IP) [PMID 16189514, 16713569]; TCEANC (Y2H) [PMID 16189514]; NIF3L1 (IP) [PMID 16189514, 16713569]; SNX20 (Y2H) [PMID 16189514]; MYOZ1 (IP) [PMID 16189514]; RADIL (Y2H) [PMID 16189514]; MED28 (IP) [PMID 16189514]; IFT38 (IP) [PMID 16189514]; ILF3 (IP) [PMID 16189514]; EWSR1 (IP) [PMID 16189514, 16713569]; ANKS1B (Y2H) [PMID 16189514]; NSUN4 (IP) [PMID 16189514]; COX7A2L (IP) [PMID 16189514]; AKR1C3 (IP) [PMID 16189514]
Interacts with: PRKRIP1 (IP) [PMID 16189514]; ZSWIM2 (IP) [PMID 16189514]; ACTN1 (IP) [PMID 16189514, 16713569]; DNAJC10 (IP) [PMID 16189514]; UTP25 (Y2H) [PMID 16189514]; PSMF1 (IP) [PMID 16189514, 16713569]; TMEM123 (Y2H) [PMID 16189514, 17145710]; CCDC14 (IP) [PMID 16189514, 16713569]; BEX2 (IP) [PMID 16189514]; CCDC185 (Y2H) [PMID 16189514]